GM2A (GM2 ganglioside activator)
Signalling relations curated in SPIKE. Organism: Homo sapiens.

- Interacts with: HEXA (IP) [PMID 16189514]